Emivirine (USAN/INN)
KEGG drug D01055
Also called: Coactinon (TN)

## Properties
  Formula: C17H22N2O3
  Exact mass: 302.1630
  Mol weight: 302.37

## Efficacy
  Antiviral, Reverse transcriptase inhibitor

## Targets
  HIV-1 reverse transcriptase

## Pathways of the targets
  Viral genome structure (ko03230)
  Viral replication (ko03240)
  Viral life cycle - HIV-1 (ko03250)

## Class
  Antiviral
  DG01889  Non-nucleoside reverse transcriptase inhibitor (NNRTI)
  DG03107  Anti-HIV agent
  DG01656  HIV reverse transcriptase inhibitor

## Classification
  Drug groups > Antiviral > DG01889  Non-nucleoside reverse transcriptase inhibitor (NNRTI)
  Drug groups > Antiviral > DG03107  Anti-HIV agent > DG01656  HIV reverse transcriptase inhibitor
  Antimicrobials > Antivirals > Genome replication inhibitor > HIV reverse transcriptase inhibitor

## Cross-references
  CAS: 149950-60-7
  PubChem: 7848118
  ChEBI: 44143
  PDB-CCD: MKC[PDBj]
  LigandBox: D01055
